Methane metabolism in an organism that the file does not name
Subsystem of OptFlux repository model iCyp752, a genome-scale metabolic model of an organism that the file does not name. It holds 3 reactions and 4 genes.
The model file names no subsystems; reactions are grouped by the subsystem or pathway that their identifiers have in BiGG, VMH, KEGG or MetaCyc, so a group may be only a fragment of its pathway.

- H2O + D-fructose-1,6-bisphosphate → H+ + Phosphate + D-fructose-6-phosphate in the cytosol. D-Fructose-1,6-bisphosphate 1-phosphohydrolase (EC 3.1.3.11), encoded by PCC8801_0430 or PCC8801_3646.
- D-fructose-1,6-bisphosphate ⇌ Glycerone-phosphate + Glyceraldehyde3-phosphate in the cytosol. D-Fructose-1,6-bisphosphate D-glyceraldehyde-3-phosphate-lyase (EC 4.1.2.13), encoded by PCC8801_0967.
- H2O + (2R)-Phosphosulfolactate → H+ + Phosphate + (2R)-3-Sulfolactate in the cytosol. (R)-2-phospho-3-sulfolactate phosphohydrolase (EC 3.1.3.71), encoded by PCC8801_1487.

Genes: PCC8801_0430, PCC8801_3646, PCC8801_0967, PCC8801_1487